ORC4 (origin recognition complex, subunit 4)
Signalling relations curated in SPIKE. Organism: Homo sapiens.

Member of: ORC:origin (complex); ORC (complex); Orc4:Orc5:Orc3:Orc2:origin (complex)
Interacts with: MCM10 (IP) [PMID 15232106, 16189514]; MCM7 (IP) [PMID 15232106, 16189514]; SLC25A2 [PMID 15232106]; MCM2 (IP) [PMID 16189514]; ORC5 (Y2H) [PMID 15232106, 17145710]; CCND1 (Y2H) [PMID 15232106, 17145710]; ORC3 (Y2H) [PMID 15232106, 17145710]; ORC6 (Y2H) [PMID 15232106, 17145710]; ORC1 (IP) [PMID 16189514]; MCM3 (IP) [PMID 15232106, 16189514]; ORC2 (IP) [PMID 16189514]; CDKN2A (Y2H) [PMID 15232106, 17145710]